Organism: Homo sapiens
Source: CellTypist, cell subtype

Members (8):
1. CD19, CTAG2, GPIHBP1, KIAA0087, MKI67, NDUFV1-DT, TOP2A, TRBV10-2

Category: Cycling B cells